MNXR206718: reaction in the MetaNetX namespace

Reaction: 5(S),12(R)-dihydroxy-eicosa-2,8-trans-6,14-cis-tetraenoyl-CoA + H2O = 3(S),5(S),12(R)-trihydroxy-eicosa-8-trans-6,14-cis-trienoyl-CoA
Mass and charge balanced.
Compounds:
- 5(S),12(R)-dihydroxy-eicosa-2,8-trans-6,14-cis-tetraenoyl-CoA (MNXM1560427; vmhM:CE5970), C41H62N7O19P3S, charge -4, SMILES CCCCC/C=C/C[C@@H](O)CC/C=C/C=C/[C@H](O)C/C=C/C(=O)SCCN=C([O-])CCN=C([O-])[C@@H](O)C(C)(C)COP(=O)(O)OP(=O)(O)OC[C@@H]1O[C@H](N2C=NC3=C(N)N=CN=C32)[C@@H](O)[C@H]1OP(=O)([O-])[O-]
- H2O (WATER; mnx:WATER), H2O, charge 0, SMILES [H]O[H]
- 3(S),5(S),12(R)-trihydroxy-eicosa-8-trans-6,14-cis-trienoyl-CoA (MNXM1560428; vmhM:CE5971), C41H64N7O20P3S, charge -4, SMILES CCCCC/C=C/C[C@@H](O)CC/C=C/C=C/[C@H](O)C[C@H](O)CC(=O)SCCN=C([O-])CCN=C([O-])[C@@H](O)C(C)(C)COP(=O)(O)OP(=O)(O)OC[C@@H]1O[C@H](N2C=NC3=C(N)N=CN=C32)[C@@H](O)[C@H]1OP(=O)([O-])[O-]

The same reaction in each source database:
- VMH RE3447M: Water + 5(S),12(R)-dihydroxy-eicosa-2,8-trans-6,14-cis-tetraenoyl-CoA => 3(S),5(S),12(R)-trihydroxy-eicosa-8-trans-6,14-cis-trienoyl-CoA
- VMH RE3447X: Water + 5(S),12(R)-dihydroxy-eicosa-2,8-trans-6,14-cis-tetraenoyl-CoA => 3(S),5(S),12(R)-trihydroxy-eicosa-8-trans-6,14-cis-trienoyl-CoA
